CYCSP6 (Homo sapiens): relations recorded in Comparative Toxicogenomics Database

CYCSP6 is affected by paracetamol [PMID 22230336].